L-arginine biosynthesis in Methanosphaerula palustris (strain ATCC BAA-1556 / DSM 19958 / E1-9c)

Class: Amino-acid biosynthesis

Sub-pathway: N(2)-acetyl-L-ornithine from L-glutamate
Step 2 of 4: Acetylglutamate kinase, gene argB (Mpal_2653), UniProt B8GFN4, EC 2.7.2.8
  N-acetyl-L-glutamate + ATP = N-acetyl-L-glutamyl 5-phosphate + ADP [RHEA:14629]
  Location: Cytoplasm
  Function: Catalyzes the ATP-dependent phosphorylation of N-acetyl-L-glutamate.
  Evidence for the pathway: by sequence model
Step 3 of 4: N-acetyl-gamma-glutamyl-phosphate reductase, gene argC (Mpal_2650), UniProt B8GFN1, EC 1.2.1.38
  N-acetyl-L-glutamate 5-semialdehyde + phosphate + NADP(+) = N-acetyl-L-glutamyl 5-phosphate + NADPH + H(+) [RHEA:21588]
  Location: Cytoplasm
  Evidence for the pathway: by sequence model

Sub-pathway: carbamoyl phosphate from bicarbonate
Step 1 of 1: Carbamoyl phosphate synthase large chain, gene carB (Mpal_2319), UniProt B8GEA3, EC 6.3.4.16, 6.3.5.5
  hydrogencarbonate + L-glutamine + 2 ATP + H2O = carbamoyl phosphate + L-glutamate + 2 ADP + phosphate + 2 H(+) [RHEA:18633]
  hydrogencarbonate + NH4(+) + 2 ATP = carbamoyl phosphate + 2 ADP + phosphate + 2 H(+) [RHEA:18029]
  Cofactors: Mg(2+), Mn(2+)
  Evidence for the pathway: by sequence model

Sub-pathway: L-arginine from L-ornithine and carbamoyl phosphate
Step 3 of 3: Argininosuccinate lyase, gene argH (Mpal_1078), UniProt B8GH19, EC 4.3.2.1
  2-(N(omega)-L-arginino)succinate = fumarate + L-arginine [RHEA:24020]
  Location: Cytoplasm
  Evidence for the pathway: by sequence model
